Organism: Mus musculus

Ligands in cell-cell communication lists:
1. Il1rn (Interleukin-1 receptor antagonist protein): listed by OmniPath ligrecextra; inhibition

Receptor: Il1b
Protein name: Interleukin-1 beta